An improved method in fabrication of smart dual-responsive nanogels for controlled release of doxorubicin and curcumin in HT-29 colon cancer cells
PMC7797119
